Reaction: dTDP-beta-D-fucofuranose = dTDP-alpha-D-fucose
Mass and charge balanced.

The same reaction in each source database:
- MetaCyc: dTDP-alpha-D-fucopyranose <=> dTDP-beta-D-fucofuranose
- ModelSEED: dTDP-D-fucose = dTDP-D-beta-fucofuranose

Names: dTDP-fucopyranose mutase
EC numbers: 5.4.99.59 (dTDP-fucopyranose mutase)
Source identifiers: MetaCyc RXN-14533, ModelSEED rxn44834
MetaNetX MNXR118753
